Reactions of EC class 5.1.3 outside named pathways (BKMS-react)

1. UDP-alpha-D-glucosamine = UDP-alpha-D-galactosamine
   enzyme: UDP-glucosamine 4-epimerase (EC 5.1.3.16)
   note: natural substrates
   ids: KEGG R03881; MetaCyc UDP-GLUCOSAMINE-EPIMERASE-RXN; BRENDA BR191
2. N-acyl-D-glucosamine = N-acyl-D-mannosamine
   enzyme: N-acylglucosamine 2-epimerase (EC 5.1.3.8)
   note: natural substrates, generic
   ids: KEGG R02652; MetaCyc N-ACYLGLUCOSAMINE-2-EPIMERASE-RXN; BRENDA BR202
3. alpha-maltose = beta-maltose
   enzyme: maltose epimerase (EC 5.1.3.21); Aldose 1-epimerase (EC 5.1.3.3)
   note: natural substrates
   ids: KEGG R07319; MetaCyc 5.1.3.21-RXN,RXN-14351,RXN0-1741,TRANS-RXN-239,TRANS-RXN-245,TRANS-RXN0-575; BRENDA BR44346
4. N-acetyl-alpha-neuraminate = N-acetyl-beta-neuraminate
   enzyme: N-acetylneuraminate epimerase (EC 5.1.3.24)
   note: natural substrates
   ids: MetaCyc RXN0-5329; BRENDA BR49787
5. dTDP-6-deoxy-beta-L-talose = dTDP-beta-L-rhamnose
   enzyme: dTDP-L-rhamnose 4-epimerase (EC 5.1.3.25)
   note: natural substrates
   ids: MetaCyc RXN-13776; BRENDA BR50340
6. cellobiose = 4-O-beta-D-glucopyranosyl-D-mannose
   enzyme: cellobiose epimerase (EC 5.1.3.11)
   note: natural substrates
   ids: KEGG R01445,R06245; MetaCyc CELLOBIOSE-EPIMERASE-RXN; BRENDA BR51145,BS427410
7. 2-epi-5-epi-valiolone 7-phosphate = 5-epi-valiolone 7-phosphate
   enzyme: 2-epi-5-epi-valiolone 7-phosphate 2-epimerase (EC 5.1.3.35)
   note: natural substrates
   ids: MetaCyc RXN-16712; BRENDA BR51426
8. beta-D-mannopyranose = beta-D-glucopyranose
   enzyme: cellobiose epimerase (EC 5.1.3.11); mannose 2-epimerase (EC 5.1.3.44)
   note: natural substrates
   ids: MetaCyc RXN-21855; BRENDA BR53196,BS416830
9. alpha-lactose = beta-lactose
   enzyme: maltose epimerase (EC 5.1.3.21); Aldose 1-epimerase (EC 5.1.3.3)
   note: natural substrates
   ids: MetaCyc TRANS-RXN-24,TRANS-RXN-82; BRENDA BS323505
10. lactose = 4-O-beta-D-galactopyranosyl-D-mannose
   enzyme: cellobiose epimerase (EC 5.1.3.11)
   note: natural substrates
   ids: MetaCyc RXN-15709; BRENDA BS401305
11. beta-D-arabinose = alpha-D-arabinose
   enzyme: Aldose 1-epimerase (EC 5.1.3.3)
   note: natural substrates
   ids: MetaCyc RXN0-7221; BRENDA BS453608
12. alpha-L-arabinose = beta-L-arabinose
   enzyme: Aldose 1-epimerase (EC 5.1.3.3)
   note: natural substrates
   ids: MetaCyc TRANS-RXN-10,TRANS-RXN-40; SABIO-RK 9762; BRENDA BS955
13. alpha-D-xylose = beta-D-xylose
   enzyme: Aldose 1-epimerase (EC 5.1.3.3)
   note: natural substrates
   ids: MetaCyc TRANS-RXN-30; SABIO-RK 9795; BRENDA BS957
14. heparosan-N-sulfate D-glucuronate = heparosan-N-sulfate L-iduronate
   enzyme: heparosan-N-sulfate-glucuronate 5-epimerase (EC 5.1.3.17)
   note: natural substrates
   ids: KEGG R04389; BRENDA BR192
15. N-acyl-D-glucosamine 6-phosphate = N-acyl-D-mannosamine 6-phosphate
   enzyme: N-acylglucosamine-6-phosphate 2-epimerase (EC 5.1.3.9)
   note: general reaction (see R02087); natural substrates, generic
   ids: KEGG R02770; BRENDA BR203
16. D-psicose = D-fructose
   enzyme: D-psicose 3-epimerase (EC 5.1.3.30); D-tagatose 3-epimerase (EC 5.1.3.31); Agrobacterium tumefaciens D-psicose 3-epimerase (EC 5.1.3.B12)
   note: natural substrates
   ids: BRENDA BR51146
17. D-tagatose = D-sorbose
   enzyme: D-psicose 3-epimerase (EC 5.1.3.30); D-tagatose 3-epimerase (EC 5.1.3.31); Agrobacterium tumefaciens D-psicose 3-epimerase (EC 5.1.3.B12)
   note: natural substrates
   ids: BRENDA BR51147
18. D-tagatose 6-phosphate = D-fructose 6-phosphate
   enzyme: D-tagatose 6-phosphate 4-epimerase (EC 5.1.3.40)
   note: natural substrates
   ids: BRENDA BR52003
19. TDP-D-glucose = TDP-D-galactose
   enzyme: UDP-glucose 4-epimerase (EC 5.1.3.2)
   note: natural substrates
   ids: KEGG R02984; BRENDA BS943
20. UDP-2-acetamido-2,6-dideoxy-beta-L-arabino-hexos-4-ulose <=> UDP-2-acetamido-4-dehydro-2,6-dideoxyglucose
   enzyme:  (EC 5.1.3)
   note: natural substrates
   ids: MetaCyc RXN-14758
21. N-Acetyl-D-mannosamine + UDP <=> UDP-N-acetyl-D-mannosamine + H2O
   enzyme: UDP-N-acetylglucosamine 2-epimerase (non-hydrolysing) (EC 5.1.3.14)
   note: possibly intermediate (2-acetamido-D-glucal)   also see R00414; natural substrates
   ids: KEGG R02707; SABIO-RK 2599
22. UDP-glucuronate <=> UDP-L-iduronate
   enzyme:  (EC 5.1.3)
   note: natural substrates
   ids: KEGG R01387
23. Paromomycin II <=> Paromomycin
   enzyme:  (EC 5.1.3)
   note: natural substrates
   ids: 
24. 5'''-epi-Lividomycin B <=> Lividomycin B
   enzyme:  (EC 5.1.3)
   note: natural substrates
   ids: 
25. UDP-2-acetamido-4-(D-alanylamino)-2,4,6-trideoxy-alpha-D-glucopyranose <=> UDP-2-acetamido-4-(D-alanylamino)-2,4,6-trideoxy-alpha-D-mannopyranose
   enzyme:  (EC 5.1.3)
   note: natural substrates
   ids: 
26. N-acyl-D-glucosamine 6-phosphate = N-acyl-alpha-D-mannosamine 6-phosphate
   enzyme: N-acylglucosamine-6-phosphate 2-epimerase (EC 5.1.3.9)
   note: natural substrates, generic
   ids: MetaCyc 5.1.3.9-RXN
27. N-acetyl-beta-D-mannosamine = N-acetyl-beta-D-glucosamine
   enzyme: N-acylglucosamine 2-epimerase (EC 5.1.3.8)
   note: natural substrates
   ids: MetaCyc R381-RXN
28. keto-D-tagatose = keto-D-sorbose
   enzyme: D-tagatose 3-epimerase (EC 5.1.3.31)
   note: natural substrates
   ids: MetaCyc RXN-14364
29. keto-D-psicose = keto-D-fructose
   enzyme: D-psicose 3-epimerase (EC 5.1.3.30); D-tagatose 3-epimerase (EC 5.1.3.31)
   note: natural substrates
   ids: MetaCyc RXN-14365
30. alpha-D-mannopyranose 6-phosphate = beta-D-mannopyranose 6-phosphate
   enzyme:  (EC 5.1.3)
   note: natural substrates
   ids: MetaCyc RXN-14815
31. alpha-D-galactose 6-phosphate = beta-D-galactose 6-phosphate
   enzyme:  (EC 5.1.3)
   note: natural substrates
   ids: MetaCyc RXN-14816
32. GDP-4-dehydro-6-deoxy-alpha-D-lyxo-heptose = GDP-6-deoxy-4-keto-L-ribo-heptose
   enzyme:  (EC 5.1.3)
   note: natural substrates
   ids: MetaCyc RXN-16166
33. GDP-6-deoxy-4-keto-D-arabino-heptose = GDP-6-deoxy-4-keto-L-xylo-heptose
   enzyme:  (EC 5.1.3)
   note: natural substrates
   ids: MetaCyc RXN-16167
34. GDP-6-deoxy-4-keto-L-ribo-heptose = GDP-6-deoxy-4-keto-L-xylo-heptose
   enzyme:  (EC 5.1.3)
   note: natural substrates
   ids: MetaCyc RXN-16168
35. [heparosan]-beta-D-glucuronate = [acharan]-alpha-L-iduronate
   enzyme: heparosan-glucuronate 5-epimerase (EC 5.1.3.36)
   note: natural substrates
   ids: MetaCyc RXN-16431
36. UDP-3-acetamido-2-(glycyl)amino-2,3-dideoxy-alpha-D-glucuronate = UDP-3-acetamido-2-(glycyl)amino-2,3-dideoxy-alpha-D-mannuronate
   enzyme:  (EC 5.1.3)
   note: natural substrates
   ids: MetaCyc RXN-22157
37. N-glycolyl-alpha-neuraminate = N-glycolyl-beta-neuraminate
   enzyme: N-acetylneuraminate epimerase (EC 5.1.3.24)
   note: natural substrates
   ids: MetaCyc RXN-22513
38. D-erythrose 4-phosphate = D-threose 4-phosphate
   enzyme: ribulose-phosphate 3-epimerase (EC 5.1.3.1)
   note: natural substrates
   ids: MetaCyc RXN-22715
39. lactose = lactulose
   enzyme: cellobiose epimerase (EC 5.1.3.11)
   note: natural substrates
   ids: BRENDA BS428768
40. 2 lactulose = lactose + epilactose
   enzyme: cellobiose epimerase (EC 5.1.3.11)
   note: natural substrates
   ids: BRENDA BS444134
41. D-glucuronic acid = L-iduronic acid
   enzyme: chondroitin-glucuronate 5-epimerase (EC 5.1.3.19); N-acylglucosamine-6-phosphate 2-epimerase (EC 5.1.3.9)
   note: natural substrates
   ids: BRENDA BS386429
42. 4-O-beta-D-mannopyranosyl-D-mannose = 4-O-beta-D-glucopyranosyl-D-mannose
   enzyme: cellobiose epimerase (EC 5.1.3.11)
   note: natural substrates
   ids: BRENDA BS427318
43. UDP-N-acetyl-L-pneumosamine = UDP-N-acetyl-beta-L-fucosamine
   enzyme: UDP-N-acetyl-L-fucosamine synthase (EC 5.1.3.28)
   note: natural substrates
   ids: BRENDA BS427567
44. TDP-6-deoxy-D-xylo-hexopyranosid-4-ulose = TDP-L-rhamnose
   enzyme: dTDP-4-dehydrorhamnose 3,5-epimerase (EC 5.1.3.13)
   note: natural substrates
   ids: BRENDA BS407401
45. [heparosan]-D-glucuronate = [acharan]-L-iduronate
   enzyme: heparosan-glucuronate 5-epimerase (EC 5.1.3.36)
   note: natural substrates, generic
   ids: BRENDA BR51249
46. ADP-beta-D-glycero-D-manno-heptose = ADP-beta-L-glycero-D-mannoheptose
   enzyme: ADP-glyceromanno-heptose 6-epimerase (EC 5.1.3.20)
   note: natural substrates
   ids: BRENDA BS386217
47. globotriose = O-alpha-D-galactopyranosyl-(1,4)-O-beta-D-galactopyranosyl-(1,4)-D-mannose
   enzyme: cellobiose epimerase (EC 5.1.3.11)
   note: natural substrates
   ids: BRENDA BS407231